SynGO synapse annotation of Bsn
Organism: Mus musculus
Type: Gene Ontology causal activity model
Rationale: Three complementary methods were used to demonstrate that Bassoon regulates the number of calcium channels at the ribbon synapse. Immunofluorescence and STED microsopy demonstrated a reduced abundance of calcium channel signal at ribbons (Figure 2). electrophysiology and live imaging showed that this leads to a reduction of calcium influx (figure 3 and 4). Note that the mouse used in this study is only a partial knockout, and that a similar phenotype was observed in cultured neuron of a full knockout (Davydova et.al 2014).. Experimental description: Mice with deletion of exons 4 and 5 of the Bassoon gene (BsnΔEx4/5; Altrock et al., 2003) or carrying a gene-trapped allele (Bsngt, Lexicon Pharmaceuticals, Inc.), and wild-type littermates were used.
Gene products: Bsn

Annotated activities:
1. structural constituent of presynaptic active zone, enabled by Bsn [knockout, patch-clamp recording, super-resolution microscopy, wide-field fluorescence microscopy: PMID 21092861]
   occurs in: cochlear hair cell ribbon synapse [PMID 21092861]